Curated chemical-gene interactions, Comparative Toxicogenomics Database
Organism: Danio rerio

The compound results in increased expression of mRNA:
- cnmd, col2a1a, smad3a, sox9a (PMID 37689172)

The compound results in decreased expression of mRNA:
- plcg1, tgfb3, tgfbr1a (PMID 37689172)

The compound affects the activity of protein:
- slco1d1 (PMID 25088042)

Effects on cell and tissue processes:
- the compound affects cartilage development, in Embryo, Nonmammalian, Cartilage (PMID 33940192)
- the compound results in decreased cholesterol homeostasis, in Serum (PMID 26423653)
- [the compound results in decreased cholesterol homeostasis] which results in decreased abundance of Cholesterol, in Serum (PMID 26423653)
- the compound affects embryo development, in Embryo, Nonmammalian, Skull, Cartilage (PMID 37689172)
- the compound affects estrogen metabolic process, in Ovary (PMID 33940192)
- [the compound affects estrogen metabolic process] which results in decreased abundance of Estradiol, in Ovary (PMID 33940192)
- the compound results in decreased glucose homeostasis, in Serum (PMID 26423653)
- [the compound results in decreased glucose homeostasis] which results in decreased abundance of Blood Glucose, in Serum (PMID 26423653)
- the compound results in increased positive regulation of reactive oxygen species biosynthetic process, in Embryo, Nonmammalian (PMID 26423653)
- the compound affects swimming behavior, in Embryo, Nonmammalian (PMID 33940192)
- the compound results in decreased triglyceride homeostasis, in Serum (PMID 26423653)
- [the compound results in decreased triglyceride homeostasis] which results in decreased abundance of Triglycerides, in Serum (PMID 26423653)

Compound: diethyl phthalate (MeSH C007379)
